vitamin E biosynthesis (tocotrienols)

Organism: Arabidopsis thaliana
Source: AraCyc PMN 17

Reaction steps:
1. geranylgeranyl pyrophosphate + homogentisate + H+ => pyrophosphate + 2-methyl-6-geranylgeranyl-1,4-benzoquinol + CO2 (EC 2.5.1.116; RXN-14929)
   no enzyme is linked to this step in the database
2. 2-methyl-6-geranylgeranyl-1,4-benzoquinol => δ-tocotrienol (EC 5.5.1.24; RXN-14921)
   enzyme: δ-tocotrienol cyclase, encoded by VTE1 (AT4G32770); located in chloroplast; evidence: PMID 12213958. Note: Expressing of the vte1 cDNA in E.coli followed by enzyme assay demonstrated that vte1 encodes a tocopherol cyclase, and that both 2,3-dimethyl-6-phytyl-1,4-benzoquinone (DMPBQ) and 2,3-dimethyl-6-geranylgeranyl-1,4-benzoquinone (DMGBQ) are substrates. When DMGBQ is used as a substrate, gamma-tocotrienol is synthesized. All four forms of tocopherols are absent in the vte1 mutant plants indicates the enzyme also converts 2-methyl-6-phytyl-1,4-benzoquinone to delta-tocopherol. The vte1 encoded protein has a chloroplast transit peptide.
3. S-adenosyl-L-methionine + δ-tocotrienol => S-adenosyl-L-homocysteine + β-tocotrienol + H+ (EC 2.1.1.95; RXN-14919)
   enzyme: δ-tocotrienol methyltransferase, encoded by G-TMT (AT1G64970); located in chloroplast; evidence: PMID 9851934, 12492478. Note: Expressing the enzyme in E.coli confirmed its methylation activity with both gamma- and delta-tocopherols. Beta-tocopherol is not a substrate which indicates the enzyme specifically methylates the C-5 position of the aromatic ring. Over expressing in Arabidopsis seeds changed tocopherol composition (increased alpha-tocopherol) but not total content.
   enzyme: tocopherol C-methyltransferase, encoded by AT3G23300
4. S-adenosyl-L-methionine + 2-methyl-6-geranylgeranyl-1,4-benzoquinol => S-adenosyl-L-homocysteine + 2,3-dimethyl-6-geranylgeranyl-1,4-benzoquinol + H+ (EC 2.1.1.295; RXN-14917)
   enzyme: 2-methyl-6-geranylgeranyl-1,4-benzoquinol methyltransferase, encoded by VTE3 (AT3G63410); located in chloroplast; evidence: PMID 14508009. Note: The vte3 mutant plants have a significant decrease in alpha and gamma-tocopherol content, and an increase of beta and delta-tocopherol content. It provided genetic evidence that the vte3 locus is responsible for the MPBQ methyltransferase activity and is involved in tocopherol biosynthesis. In addition, plastoquinone level is also significantly decreased in the vte3 mutants which indicates that vte3 is also involved in plastoquinone biosynthesis. Vte3 was expressed in E.coli and in-vitro assay demonstrated that it encodes the MPBQ/MSBQ methyltransferase and the enzyme uses both MPBQ and MSBQ as substrates.
   follows step 1
5. 2,3-dimethyl-6-geranylgeranyl-1,4-benzoquinol => γ-tocotrienol (EC 5.5.1.24; RXN-14922)
   enzyme: γ-tocotrienol cyclase, encoded by VTE1 (AT4G32770); located in chloroplast; evidence: PMID 12213958. Note: Expressing of the vte1 cDNA in E.coli followed by enzyme assay demonstrated that vte1 encodes a tocopherol cyclase, and that both 2,3-dimethyl-6-phytyl-1,4-benzoquinone (DMPBQ) and 2,3-dimethyl-6-geranylgeranyl-1,4-benzoquinone (DMGBQ) are substrates. When DMGBQ is used as a substrate, gamma-tocotrienol is synthesized. All four forms of tocopherols are absent in the vte1 mutant plants indicates the enzyme also converts 2-methyl-6-phytyl-1,4-benzoquinone to delta-tocopherol. The vte1 encoded protein has a chloroplast transit peptide.
6. S-adenosyl-L-methionine + γ-tocotrienol => S-adenosyl-L-homocysteine + α-tocotrienol + H+ (EC 2.1.1.95; RXN-14918)
   enzyme: γ-tocotrienol methyltransferase, encoded by G-TMT (AT1G64970); located in chloroplast; evidence: PMID 9851934, 12492478. Note: Expressing the enzyme in E.coli confirmed its methylation activity with both gamma- and delta-tocopherols. Beta-tocopherol is not a substrate which indicates the enzyme specifically methylates the C-5 position of the aromatic ring. Over expressing in Arabidopsis seeds changed tocopherol composition (increased alpha-tocopherol) but not total content.
   enzyme: tocopherol C-methyltransferase, encoded by AT3G23300

Genes (4): VTE1, G-TMT, AT3G23300, APG1

Identifier: PWY-7436
Pathway class: Quinol and Quinone Biosynthesis; Vitamin Biosynthesis
Linked pathways: geranylgeranyl pyrophosphate -> geranylgeranyl pyrophosphate biosynthesis; homogentisate -> 3-(4-hydroxyphenyl)pyruvate biosynthesis
References: PMID 8827691, 23733887, 12897790, 8464850, 21223386, 22763462, 18810749, 17110122, 526275, 22095072

Summary:
The term vitamin E (tocochromenols) is a collective term for the eight forms of tocotrienols and tocopherols, each existing as α, β, γ, and δ species. Structurally tocotrienols and tocopherols differ only in the degree of unsaturation of their side-chain. The tocotrienol chain comprises three trans-double bonds, whereas the tocopherol chain is fully saturated. In addition, the α, β, γ, and δ species of both compound groups vary in the methylation pattern of the chromanol ring [PMID 12897790]. The tocotrienols are mostly found in monocots and a few dicots [PMID 17110122] whereas tocopherols are wider spread in the plant kingdom and dominate in the dicots [PMID 8827691]. Tocotrienols are known as potent antioxidant and because of that have been appreciated for their nutritive value in human food and animal fodder [PMID 8464850]. Moreover, health-promoting assets of tocotrienols such as anticancer properties [PMID 22095072] made this compound group commercially interesting as nutraceuticals. The biosynthetic pathway of tocotrienols (this pathway) only differs in one step from the biosynthesis of tocopherols (see vitamin E biosynthesis (tocopherols)). The first committed step of the pathway catalyzed by the homogentisate geranylgeranyl transferase (HGGT) is characterized by the high acceptance of geranylgeranyl diphosphate over the similar phytyl diphosphate which leads the way into tocopherol biosynthesis [PMID 12897790, 21223386]. All other enzymes after this step, i.e. tocopherol cyclases [PMID 18810749, 23733887] and tocopherol methyltransferases [PMID 22763462] can work with either one of the precursors and produce either tocotrienols, tocopherols or a mixture of both. This could also be demonstrated by introducing barley HGGT to species which do not produce tocotrienols, e.g. Arabidopsis, corn and tobacco. As a result of the transformation the transgenic plants produced predominantly tocotrienols and enhanced the overall production of vitamin E in those species [PMID 12897790, 21223386, 18810749, 526275].
